# TIM23 mitochondrial inner membrane pre-sequence translocase complex, sort variant
Organism: Saccharomyces cerevisiae S288C
Complex Portal accession: CPX-6127
Also called: Mitochondrial inner membrane translocase complex; Inner mitochondrial membrane presequence translocase; Import inner membrane translocase; TIM23 complex

Major pre-protein translocase in the inner membrane of mitochondria, mediates the translocation of N-terminal, positively charged pre-sequence-containing proteins. Proteins in which the charged sequence is followed by a hydrophobic sorting signal are laterally transferred and inserted into the inner membrane.

Properties: The sorting signal stalls the precursor in the channel and their release into the lipid bilayer is thought to occur through a lateral gate of the translocase with MGR2 proposed to act as a gatekeeper, partitioning proteins depending on the hydrophobicity of their sorting signals.

Gene Ontology: mitochondrial inner membrane (GO:0005743); protein import into mitochondrial matrix (GO:0030150); protein insertion into mitochondrial inner membrane (GO:0045039); mitochondrion targeting sequence binding (GO:0030943); TIM23 mitochondrial import inner membrane translocase complex (GO:0005744)

Components:
- TIM23 (Mitochondrial import inner membrane translocase subunit TIM23, UniProt P32897)
- TIM17 (Mitochondrial import inner membrane translocase subunit TIM17, UniProt P39515)
- TIM21 (Mitochondrial import inner membrane translocase subunit TIM21, UniProt P53220)
- TIM50 (Mitochondrial import inner membrane translocase subunit TIM50, UniProt Q02776)
- MGR2 (Protein MGR2, UniProt Q02889)

Evidence: biological system reconstruction evidence based on inference from background scientific knowledge used in manual assertion (ECO:0005547)
References: PMID 16107694, PMID 16911507, PMID 17263664, PMID 32074073